Organism: Shewanella sp. (strain MR-7)

Sub-pathway: pyridoxine 5'-phosphate from D-erythrose 4-phosphate
Step 1 of 5: D-erythrose-4-phosphate dehydrogenase, gene epd (Shewmr7_3249), UniProt Q0HRM3, EC 1.2.1.72
  D-erythrose 4-phosphate + NAD(+) + H2O = 4-phospho-D-erythronate + NADH + 2 H(+) [RHEA:12056]
  Location: Cytoplasm
  Evidence for the pathway: by sequence model
Step 2 of 5: Erythronate-4-phosphate dehydrogenase, gene pdxB (Shewmr7_1488), UniProt Q0HWL8, EC 1.1.1.290
  4-phospho-D-erythronate + NAD(+) = (R)-3-hydroxy-2-oxo-4-phosphooxybutanoate + NADH + H(+) [RHEA:18829]
  Location: Cytoplasm
  Evidence for the pathway: by sequence model
Step 3 of 5: Phosphoserine aminotransferase, gene serC (Shewmr7_2058), UniProt Q0HV09, EC 2.6.1.52
  O-phospho-L-serine + 2-oxoglutarate = 3-phosphooxypyruvate + L-glutamate [RHEA:14329]
  4-(phosphooxy)-L-threonine + 2-oxoglutarate = (R)-3-hydroxy-2-oxo-4-phosphooxybutanoate + L-glutamate [RHEA:16573]
  Cofactors: pyridoxal 5'-phosphate
  Location: Cytoplasm
  Evidence for the pathway: by sequence model

Pathway: pyridoxine 5'-phosphate biosynthesis (cofactor biosynthesis) in Shewanella sp. (strain MR-7).
